Ortholog: 2-oxoglutarate reductase
KEGG ortholog K25634
Symbol: hgdH
EC: 1.1.1.399

Functional classification
- KEGG Orthology (KO) > Not Included in Pathway or Brite > Unclassified: metabolism > Enzymes with EC numbers
- Enzymes > 1. Oxidoreductases > 1.1  Acting on the CH-OH group of donors > 1.1.1  With NAD+ or NADP+ as acceptor > 1.1.1.399  2-oxoglutarate reductase

Cross-references
- COG: COG1052

References
- Yu X et al. Development of a satisfactory and general continuous assay for aminotransferases by coupling with (R)-2-hydroxyglutarate dehydrogenase. Anal Biochem 431:127-31 (2012) doi:10.1016/j.ab.2012.09.009
